Pathway figure: Unique and shared systemic biomarkers for emphysema in Alpha-1 Antitrypsin deficiency and chronic obstructive pulmonary disease
Paper: Unique and shared systemic biomarkers for emphysema in Alpha-1 Antitrypsin deficiency and chronic obstructive pulmonary disease. K.A. Serban, et al. eBioMedicine. 2022 Oct;84:104262. PMC9507992, F3

Caption: Cellular component pathways enriched in the SomaScan proteins associated with DLCO in PiZZ off augmentation therapy and PiM subjects. a. Cellular component pathways enriched within the 671 nominally-significant SomaScan proteins associated with DLCO in PiZZ subjects off therapy. b. Cellular component pathways enriched within the 1305 nominally-significant SomaScan proteins associated with DLCO in PiMM subjects. Individual cellular component pathways are color-coded based on the significance of enrichment p-values depicted at the bottom, light yellow p<0.00005, light orange p<0.000005, dark orange p<0.00000005, red p<0.000000005 (Pathway enrichment analysis, GOrilla). The graphical representation of Directed acyclic graph (DAG) was created using GOrilla.
